ACBD4 (acyl-CoA binding domain containing 4)
Homo sapiens, PhosphoSitePlus regulatory sites

Protein type: Lipid-binding
UniProt: Q8NC06

Modified sites with a known effect (4):
- S166 phosphorylation: PKEPAPPsPESHSPR | function: molecular association, regulation | protein binding: VAPB (induced) | PMID 35019937
- S169 phosphorylation: PAPPSPEsHSPRDLD | function: molecular association, regulation | protein binding: VAPB (induced) | PMID 35019937
- S171 phosphorylation: PPSPESHsPRDLDSE | function: molecular association, regulation | protein binding: VAPB (induced) | PMID 35019937
- S183 phosphorylation: DSEVFCDsLEQLEPE | function: molecular association, regulation | protein binding: VAPB (disrupted) | PMID 35019937
